Model that Beta-catenin inhibits BPIV3 infection via innate immunity pathway (a) The inactivated Wnt/Beta-catenin pathway
Beta-catenin inhibits bovine parainfluenza virus type 3 replication via innate immunity pathway. Xinying Du, et al. BMC Vet Res. 2020;16:72. PMC7055115, Fig. 5

The model that β-catenin inhibits BPIV3 infection via innate immunity pathway (a) The inactivated Wnt/β-catenin pathway. β-catenin is constantly phosphorylated by GSK3β, and its phosphorylations constitute a signal for β-catenin ploybiquitination and hydrolysis by proteasome. b The proposed antiviral response of the β-catenin pathway. On the one hand, BPIV3 infection would up-regulate GSK3β to facilitate the degradation of β-catenin. On the other hand, the treatment of LiCl would inhibit GSK3β to prevent β-catenin degradation, and accumulated β-catenin could enter the nucleus to up-regulate expression of IFN-β, which then instigates transcription of downstream ISGs, and ISGs could inhibit the proliferation of the BPIV3

Text mining of the figure suggests these Homo sapiens genes: IFNB1, CTNNB1, GSK3B
